Regulon: MetJ regulon
Organism: Pseudoalteromonas haloplanktis TAC125
Source: RegPrecise 3
Regulator type: Transcription factor
Regulation mode: repressor
Size: 14 genes in 9 operons
Method: comparative genomics reconstruction; positions are relative to the first gene's start codon
Biological process: Methionine metabolism; Methionine biosynthesis
Effector: S-adenosylmethionine
Regulator family: MetJ
Regulator locus tag: PSHAa2724
Regulog: MetJ - Alteromonadales

Regulated operons:
Operon metJ
  Sites: AGATGTTT-(0)-AGACGTCT at -179 (score 7.2); AAACACCT-(0)-AGCCATCT at -124 (score 5.9)
  metJ (PSHAa2724): S-adenosylmethionine-responsive transcriptional repressor MetJ
Operon metR
  Sites: AGCCTTCT-(0)-AGACGTTG at -89 (score 6.1); AGACGTTG-(0)-AAACGTTT at -81 (score 6.1)
  metR (PSHAa1181): Homocysteine-responsive transcriptional regulator of methionine metabolism, LysR family
Operon metA-metH2-metH
  Sites: GGATATTT-(0)-AGACATCT at -90 (score 6.5); AGACATCT-(0)-ATCCATCT at -82 (score 6.8)
  metA (PSHAa2224): Homoserine O-succinyltransferase (EC 2.3.1.46)
  metH2 (PSHAa2223): 5-methyltetrahydrofolate--homocysteine methyltransferase (EC 2.1.1.13)
  metH (PSHAa2222): 5-methyltetrahydrofolate--homocysteine methyltransferase (EC 2.1.1.13)
Operon COG0235-COG4948
  Site: AGACTTCT-(0)-AAACATCT at -54 (score 7.4)
  COG0235 (PSHAa0286): Ribulose-5-phosphate 4-epimerase and related epimerases and aldolases
  COG4948 (PSHAa0287): L-alanine-DL-glutamate epimerase and related enzymes of enolase superfamily
Operon metT
  Sites: AGCCGTCT-(0)-ATACATTT at -156 (score 6.8); ATACATTT-(0)-AAACTTCT at -148 (score 6)
  metT (PSHAa1226): Methionine transporter MetT, NhaC antiporter family
Operon metB-metL
  Site: AGACGTCT-(0)-AAACATCT at -36 (score 7.9)
  metB (PSHAa2723): Cystathionine gamma-synthase (EC 2.5.1.48)
  metL (PSHAa2722): Aspartokinase (EC 2.7.2.4) / Homoserine dehydrogenase (EC 1.1.1.3)
Operon PSHAa2276-btuB
  Site: GGCTATAT-(0)-AGACGTCT at -17 (score 6.1)
  PSHAa2276: putative orphan protein
  btuB (PSHAa2275): TonB-dependent outer membrane transporter for vitamin B12
Operon metF-II
  Sites: AGCTATCT-(0)-AGCCATCT at -68 (score 6.5); AGCCATCT-(0)-AAATGGCT at -60 (score 6.9)
  metF-II (PSHAa0642): 5,10-methylenetetrahydrofolate reductase, non-orthologous isozyme (EC 1.5.1.20)
Operon mtnB
  Site: AGAAGTTT-(0)-AGCCGTCT at -52 (score 6.5)
  mtnB (PSHAa2922): Methylthioribulose-1-phosphate dehydratase (EC 4.2.1.109)
